LENEP: pathway-derived functional interactions
Reactome functional interaction network. Organism: Homo sapiens.

- LENEP is acted on by [expression control] JUN.